Category: Solute carrier family 71
Organism: Homo sapiens
Source: HGNC, mainclass

Members (3):
1. MFSD14A, MFSD14B, MFSD14CP